dehydro coenzyme F420-0 (cpd38450) in ModelSEED biochemistry

formula C19H18N3O12P, charge -2; SMILES C=C(OP(=O)([O-])OC[C@@H](O)[C@@H](O)[C@@H](O)Cn1c2nc(=O)[nH]c(=O)c-2cc2ccc(O)cc21)C(=O)[O-]; InChIKey QMXZMTIOXGWNQW-ZNMIVQPWSA-L

Synonyms: dehydro factor 420-0

MetaCyc CPD-22327; ChEBI 143705

Formed in:
- 7,8-didemethyl-8-hydroxy-5-deazariboflavin + enolpyruvoyl-2-diphospho-5'-guanosine <=> H+ + GMP + dehydro coenzyme F420-0 (rxn49797)
Consumed in:
- FMNH2 + dehydro coenzyme F420-0 => FMN + Coenzyme F420-0 (rxn54859)